Pathway figure: Guanylyl cyclase-cGMP signaling pathway in melanocytes and non-metastatic and metastatic melanomas
Paper: Guanylyl Cyclase-cGMP Signaling Pathway in Melanocytes: Differential Effects of Altered Gravity in Non-Metastatic and Metastatic Cells. Krassimira Ivanova, et al. Int J Mol Sci. 2020 Feb;21(3):1139. PMC7037284, F2
Candidate Homo sapiens genes, from OCR of the figure and alias matching: GCA

Caption: Guanylyl cyclase-cGMP signaling pathway in melanocytes and non-metastatic and metastatic melanomas. cGMP signaling is involved in UVB-induced pigmentation of melanocytes (black color) and in NO-induced reduction of melanocyte adhesion to extracellular matrix (ECM) components like fibronectin (FN). Human melanocytes express GC-A and GC-B but are insensitive to ANP and CNP. Non-metastatic melanoma cells (NMMCs, red color) express the NO-sensitive sGC and the ANP-sensitive GC-A/CNP-sensitive GC-B. Absence of NO-sensitive sGC but upregulated expression and activities of GC-A/GC-B are related to the metastatic potential of melanoma cells (red color). Activation of CNP-GC-B-cGMP-PKGI pathway promotes melanoma growth/migration in a MAPK-dependent manner. The oncogenic BRAFV600E variant induces melanoma cell invasion by downregulating the cGMP-specific PDE5A. Tyr, tyrosinase MMCs, metastatic melanoma cells.
